Reaction: NAD+ + (R)-2-Phenylpropanol <-> NADH + H+ + (R)-2-Phenylpropionaldehyde (SABIO-RK)
MetaNetX Reaction: MNXR130950

Brevibacterium sp.: alcohol dehydrogenase (EC 1.1.1.1). Source: Purification and characterization of the alcohol dehydrogenase with a broad substrate specificity originated from 2-phenylethanol-assimilating Brevibacterium sp. KU 1309 (PMID 16243283).
  (R)-2-Phenylpropanol + NAD+ => (R)-2-Phenylpropionaldehyde + NADH + H+; rate law Michaelis-Menten; pH 10.4, 25 °C; concentration(NAD+) 0.0005 M, Km((R)-2-Phenylpropanol) 2e-05 M